MNXR175240: biotin-[propionyl-CoA-carboxylase (ATP-hydrolysing)] ligase

Reaction: diphosphate + H(+) + AMP + Propionyl-CoA-CO2-ligases = biotin + ATP + Apo-Propionyl-CoA-CO2-ligases
Mass and charge balanced.
Compounds:
- diphosphate (MNXM11; chebi:33019), HO7P2, charge -3, SMILES [H]OP(=O)([O-])OP(=O)([O-])[O-]
- H(+) (MNXM1; mnx:PROTON), H, charge 1, SMILES [H+]
- AMP (MNXM728294; chebi:456215), C10H12N5O7P, charge -2, SMILES NC1=NC=NC2=C1N=CN2[C@@H]1O[C@H](COP(=O)([O-])[O-])[C@@H](O)[C@H]1O
- Propionyl-CoA-CO2-ligases (MNXM728982; seedM:cpd27923), C17H27N5O4S*2, charge 0, SMILES [*]NC(=O)[C@H](CCCCNC(=O)CCCC[C@@H]1SCC2NC(=O)NC21)NC([*])=O
- biotin (MNXM304; chebi:57586), C10H15N2O3S, charge -1, SMILES O=C([O-])CCCC[C@@H]1SC[C@@H]2NC(=O)N[C@@H]21
- ATP (MNXM3; chebi:30616), C10H12N5O13P3, charge -4, SMILES NC1=NC=NC2=C1N=CN2[C@@H]1O[C@H](COP(=O)([O-])OP(=O)([O-])OP(=O)([O-])[O-])[C@@H](O)[C@H]1O
- Apo-Propionyl-CoA-CO2-ligases (MNXM729242; seedM:cpd22381), C7H14N3O2*2, charge 1, SMILES [*]NC(=O)[C@H](CCCC[NH3+])NC([*])=O
EC numbers: 6.3.4.10 (biotin--[propionyl-CoA-carboxylase (ATP-hydrolyzing)] ligase)

The same reaction in each source database:
- ModelSEED rxn19008 (biotin-[propionyl-CoA-carboxylase (ATP-hydrolysing)] ligase; 6.3.4.10-RXN.c; biotin-[propionyl-CoA-carboxylase (ATP-hydrolysing)] synthetase; biotin-propionyl coenzyme A carboxylase synthetase; biotin:apo-[propanoyl-CoA:carbon-dioxide ligase (ADP-forming)] ligase (AMP-forming); propionyl coenzyme A holocarboxylase synthetase): ATP + BIOT + Apo-Propionyl-CoA-CO2-ligases = PPi + AMP + 2 H+ + Propionyl-CoA-CO2-ligases
